Automatic matches of the figure's words to Homo sapiens gene names (unchecked): ATM, XRCC4, RAD52, PARP1, POLQ, RAD51, EXO1, DNA2

Caption: Competition between MMEJ and other DSB repair pathways. MMEJ, as an alternative nonhomologous end-joining pathway, competes with C-NHEJ, especially when the KU family is defective. It could also be possible that losing DNApk subunits or blocking ATM phosphorylation of DNApk would lead to defective C-NHEJ but elevated MMEJ. In the S phase of the cell cycle, initial resection will be the key step in promoting both HR and MMEJ, and the synthetic lethal relationship between HR and MMEJ could mainly occur in the S phase. In addition, several important factors, such as PARP1, may contribute to initial resection and promote MMEJ, and POLQ could functionally inhibit RAD51 [] filaments, leading to less HR. In telomeres, MMEJ helps to repair most DSBs and does not generate fragile telomeres; however, it does cause telomere fusion. Instead, BIR would form fragile telomeres, which could be repaired better by MMEJ factors, such as PARP1 and ligase III.
Paper: Contribution of Microhomology to Genome Instability: Connection between DNA Repair and Replication Stress. Yuning Jiang. Int J Mol Sci. 2022 Nov;23(21):12937. PMC9657218, F4
Pathway figure: Contribution of Microhomology to Genome Instability: Connection between DNA Repair and Replication Stress
